Organism: Homo sapiens
Source: CORUM
Cell line: HEK-293 cells
Purification: two hybrid; coimmunoprecipitation; mass spectrometry studies of complexes
Reference: PMID 26134560

Subunits (2):
- ZC3H12A (zinc finger CCCH-type containing 12A): Endoribonuclease ZC3H12A
- ZC3H12D (zinc finger CCCH-type containing 12D): Probable ribonuclease ZC3H12D

Complex: MCPIP1-MCPIP4 complex
Functions: inflammatory response
